Ganciclovir sodium (USAN)
KEGG drug D04301
Also called: Cytovene IV (TN)

Properties:
- Formula: C9H12N5O4. Na
- Exact mass: 277.0787
- Mol weight: 277.21

Efficacy:
- Antiviral, DNA polymerase inhibitor

Diseases:
- CMV retinitis

Targets:
- HCMV DNA polymerase

Pathways of the targets:
- Viral replication (ko03240)

Class:
- Antiviral
- DG02840  Anti-herpesvirus agent
- DG01937  Anti-cytomegalovirus agent

Classification:
- Anatomical Therapeutic Chemical (ATC) classification > J ANTIINFECTIVES FOR SYSTEMIC USE > J05 ANTIVIRALS FOR SYSTEMIC USE > J05A DIRECT ACTING ANTIVIRALS > J05AB Nucleosides and nucleotides excl. reverse transcriptase inhibitors > J05AB06 Ganciclovir
- Anatomical Therapeutic Chemical (ATC) classification > S SENSORY ORGANS > S01 OPHTHALMOLOGICALS > S01A ANTIINFECTIVES > S01AD Antivirals > S01AD09 Ganciclovir
- USP drug classification > Antivirals > Anti-cytomegalovirus (CMV) Agents > Ganciclovir
- USP drug classification > Ophthalmic Agents > Ophthalmic Anti-Infectives > Antiviral, Ophthalmic > Ganciclovir
- Drug groups > Antiviral > DG02840  Anti-herpesvirus agent > DG00646  Ganciclovir
- Drug groups > Antiviral > DG01937  Anti-cytomegalovirus agent > DG00646  Ganciclovir
- Drug classes > Antiviral > DG02840  Anti-herpesvirus agent
- Drug classes > Antiviral > DG01937  Anti-cytomegalovirus agent
- Antimicrobials > Antivirals > Genome replication inhibitor > Herpesvirus DNA polymerase inhibitor

Comment:
- ATC code: J05AB06 S01AD09
- Chemical structure group: DG00646
- Product (DG00646): D00333<JP/US> D04301<US>

Cross-references:
- CAS: 107910-75-8
- PubChem: 47206231
- LigandBox: D04301
- J-GLOBAL: J399.156C
